MNXR149478: ent-Kaur-16-en-19-oate,NADPH:oxygen oxidoreductase (hydroxylating)

Reaction: H(+) (MNXM1) + ent-7alpha-hydroxykaur-16-en-19-oate (MNXM731920) + O2 (MNXM735438) + NADPH (MNXM738702) = gibberellin A12 aldehyde (MNXM525869) + NADP(+) (MNXM5) + 2 H2O (WATER)
Mass and charge balanced.
Compounds:
- H(+) (MNXM1; mnx:PROTON), H, charge 1, SMILES [H+]
- ent-7alpha-hydroxykaur-16-en-19-oate (MNXM731920; chebi:57298), C20H29O3, charge -1, SMILES C=C1C[C@]23C[C@H]1CC[C@H]2[C@]1(C)CCC[C@@](C)(C(=O)[O-])[C@H]1C[C@@H]3O
- O2 (MNXM735438; chebi:15379), O2, charge 0, SMILES O=O
- NADPH (MNXM738702; chebi:57783), C21H26N7O17P3, charge -4, SMILES NC(=O)C1=CN([C@@H]2O[C@H](COP(=O)([O-])OP(=O)([O-])OC[C@H]3O[C@@H](N4C=NC5=C4N=CN=C5N)[C@H](OP(=O)([O-])[O-])[C@@H]3O)[C@@H](O)[C@H]2O)C=CC1
- gibberellin A12 aldehyde (MNXM525869; chebi:57432), C20H27O3, charge -1, SMILES C=C1C[C@]23C[C@H]1CC[C@H]2[C@]1(C)CCC[C@@](C)(C(=O)[O-])[C@H]1[C@@H]3C=O
- NADP(+) (MNXM5; chebi:58349), C21H25N7O17P3, charge -3, SMILES NC(=O)C1=CC=C[N+]([C@@H]2O[C@H](COP(=O)([O-])OP(=O)([O-])OC[C@H]3O[C@@H](N4C=NC5=C4N=CN=C5N)[C@H](OP(=O)([O-])[O-])[C@@H]3O)[C@@H](O)[C@H]2O)=C1
- H2O (WATER; mnx:WATER), H2O, charge 0, SMILES [H]O[H]
EC numbers: 1.14.13.79 (Transferred entry: 1.14.14.107)

The same reaction in each source database:
- ModelSEED rxn04169 (ent-Kaur-16-en-19-oate,NADPH:oxygen oxidoreductase (hydroxylating); R06295; ent-7alpha-hydroxykaur-16-en-19-oate monooxygenase; ent-kaur-16-en-19-oate,NADPH:oxygen oxidoreductase (hydroxylating)): NADPH + O2 + H+ + (-)-Kaur-16-en-7beta-ol-19-oic acid = 2 H2O + NADP + Gibberellin A12 aldehyde
